MNXR106790: erythrulose-1-phosphate formaldehyde-lyase (glycerone-phosphate-forming)

Reaction: formaldehyde + dihydroxyacetone phosphate = L-erythrulose 1-phosphate
Mass and charge balanced.
Compounds:
- formaldehyde (MNXM1364673; chebi:16842), CH2O, charge 0, SMILES [H]C([H])=O
- dihydroxyacetone phosphate (MNXM77; chebi:57642), C3H5O6P, charge -2, SMILES O=C(CO)COP(=O)([O-])[O-]
- L-erythrulose 1-phosphate (MNXM4635; chebi:58002), C4H7O7P, charge -2, SMILES O=C(COP(=O)([O-])[O-])[C@@H](O)CO
EC numbers: 4.1.2.2 (ketotetrose-phosphate aldolase)

The same reaction in each source database:
- KEGG R01014 (erythrulose-1-phosphate formaldehyde-lyase (glycerone-phosphate-forming)): Erythrulose 1-phosphate <=> Glycerone phosphate + Formaldehyde
- MetaCyc KETOTETROSE-PHOSPHATE-ALDOLASE-RXN: erythrulose 1-phosphate => glycerone phosphate + formaldehyde
- Rhea 20932: L-erythrulose 1-phosphate = dihydroxyacetone phosphate + formaldehyde
- ModelSEED rxn00746 (erythrulose-1-phosphate formaldehyde-lyase (glycerone-phosphate-forming); Erythrulose-1-phosphate formaldehyde-lyase; R01014; erythrose-1-phosphate synthase; erythrulose-1-phosphate formaldehyde-lyase; erythrulose-1-phosphate synthetase; ketotetrose-phosphate aldolase; phosphoketotetrose aldolase): Erythrulose 1-phosphate = Formaldehyde + Glycerone-phosphate
